Reaction: diphosphate + AMP + a 3-methyl-branched 2,3,4-saturated fatty acyl-CoA = ATP + CoA + a 3-methyl-branched 2,3,4-saturated fatty acid
Not balanced or not checked.
Compounds:
- diphosphate (MNXM11; chebi:33019), HO7P2, charge -3, SMILES [H]OP(=O)([O-])OP(=O)([O-])[O-]
- AMP (MNXM728294; chebi:456215), C10H12N5O7P, charge -2, SMILES NC1=NC=NC2=C1N=CN2[C@@H]1O[C@H](COP(=O)([O-])[O-])[C@@H](O)[C@H]1O
- a 3-methyl-branched 2,3,4-saturated fatty acyl-CoA (MNXM97424; metacycM:3-Methyl-Saturated-Fatty-Acyl-CoA), C26H39N7O17P3S*, charge -4, SMILES [*]CC(C)CC(=O)SCCNC(=O)CCNC(=O)[C@H](O)C(C)(C)COP(=O)([O-])OP(=O)([O-])OC[C@H]1O[C@@H](N2C=NC3=C2N=CN=C3N)[C@H](O)[C@@H]1OP(=O)([O-])[O-]
- ATP (MNXM3; chebi:30616), C10H12N5O13P3, charge -4, SMILES NC1=NC=NC2=C1N=CN2[C@@H]1O[C@H](COP(=O)([O-])OP(=O)([O-])OP(=O)([O-])[O-])[C@@H](O)[C@H]1O
- CoA (MNXM727276; chebi:57287), C21H32N7O16P3S, charge -4, SMILES CC(C)(COP(=O)([O-])OP(=O)([O-])OC[C@H]1O[C@@H](N2C=NC3=C2N=CN=C3N)[C@H](O)[C@@H]1OP(=O)([O-])[O-])[C@@H](O)C(=O)NCCC(=O)NCCS
- a 3-methyl-branched 2,3,4-saturated fatty acid (MNXM97677; metacycM:3-Methyl-Saturated-Fatty-Acids), C5H8O2*, charge -1, SMILES [*]CC(C)CC(=O)[O-]

The same reaction in each source database:
- MetaCyc: a 3-methyl-branched 2,3,4-saturated fatty acid + coenzyme A + ATP => a 3-methyl-branched 2,3,4-saturated fatty acyl-CoA + AMP + diphosphate
- ModelSEED: ATP + CoA + 3-Methyl-Saturated-Fatty-Acids = PPi + AMP + H+ + 3-Methyl-Saturated-Fatty-Acyl-CoA

Names: 3-methyl-branched fatty acyl-CoA ligase; long-chain-fatty-acid--CoA ligase
EC numbers: 6.2.1.3 (long-chain-fatty-acid--CoA ligase)
Source identifiers: MetaCyc RXN66-469, ModelSEED rxn41627
MetaNetX MNXR123740
